Organism: Homo sapiens
Source: UniProt tissue, tissue

Members (4):
1. CHI3L1, PIK3C2A, PIK3C2B, SMN1

Category: Mononuclear cells